Biogenesis, secretion, and uptake of EVs
MicroRNA in extracellular vesicles regulates inflammation through macrophages under hypoxia. Ye Li, et al. Cell Death Discov. 2021;7:285. PMC8505641, F1

Microvesicles are generated after formation by budding from the plasma membrane. Exosomes are essentially intraluminal vesicles(ILV), which are formed in multivesicular endosomes (MVE). Cargoes sorting to MVEs originate from endocytosis at the plasma membrane or to early sorting endosomes. Proteins are transported from the Golgi or internalized from the cell surface, and nucleic acid can be endocytosed and transferred into the early endosomes. Then early endosomes maturate into MVE, which follows either the secretory or degradative pathway. Microvesicles are secreted upon the fusion of MVEs with the cytomembrane. Extracellular vesicles (EVs) may also be internalized by multiple pathways, such as direct signaling through ligand/receptor molecules, the direct fusion of their membrane, endocytosis, macropinocytosis, and even phagocytosis. MicroRNA carried by EVs can uptake into receptor cells and combine with target genes to regulate inflammatory response. Hypoxia can activate HIF-1α signaling and alter the biogenesis of EV, and Rab GTPases and ROS are also involved in this process.
